Type: complex
Organism: Homo sapiens

Curated causal relations that act on it:
IL23A (Interleukin-23 subunit alpha) up-regulates the activity of [this complex] by binding.
  Evidence (PMID 12023369; Homo sapiens): IL-23 is a heterodimeric cytokine composed of the IL-12p40 "soluble receptor" subunit and a novel cytokine-like subunit related to IL-12p35, termed p19. Human and mouse IL-23 exhibit some activities similar to IL-12, but differ in their capacities to stimulate particular populations of memory T cells. Like IL-12, IL-23 binds to the IL-12R subunit IL-12Rbeta1. However, it does not use IL-12Rbeta2. In this study, we identify a novel member of the hemopoietin receptor family as a subunit of the receptor for IL-23, "IL-23R." IL-23R pairs with IL-12Rbeta1 to confer IL-23 responsiveness on cells expressing both subunits. IL-23R associates constitutively with Jak2 and in a ligand-dependent manner with stat3.

IL12B (Interleukin-12 subunit beta) is a component of [this complex].
  Evidence (PMID 12023369; Homo sapiens): IL-23 is a heterodimeric cytokine composed of the IL-12p40 "soluble receptor" subunit and a novel cytokine-like subunit related to IL-12p35, termed p19. Human and mouse IL-23 exhibit some activities similar to IL-12, but differ in their capacities to stimulate particular populations of memory T cells. Like IL-12, IL-23 binds to the IL-12R subunit IL-12Rbeta1. However, it does not use IL-12Rbeta2. In this study, we identify a novel member of the hemopoietin receptor family as a subunit of the receptor for IL-23, "IL-23R." IL-23R pairs with IL-12Rbeta1 to confer IL-23 responsiveness on cells expressing both subunits. IL-23R associates constitutively with Jak2 and in a ligand-dependent manner with stat3.

IL12RB1 (Interleukin-12 receptor subunit beta-1) is a component of [this complex].
  Evidence (PMID 12023369; Homo sapiens): IL-23 is a heterodimeric cytokine composed of the IL-12p40 "soluble receptor" subunit and a novel cytokine-like subunit related to IL-12p35, termed p19. Human and mouse IL-23 exhibit some activities similar to IL-12, but differ in their capacities to stimulate particular populations of memory T cells. Like IL-12, IL-23 binds to the IL-12R subunit IL-12Rbeta1. However, it does not use IL-12Rbeta2. In this study, we identify a novel member of the hemopoietin receptor family as a subunit of the receptor for IL-23, "IL-23R." IL-23R pairs with IL-12Rbeta1 to confer IL-23 responsiveness on cells expressing both subunits. IL-23R associates constitutively with Jak2 and in a ligand-dependent manner with stat3.

IL23A (Interleukin-23 subunit alpha) is a component of [this complex].
  Evidence (PMID 12023369; Homo sapiens): IL-23 is a heterodimeric cytokine composed of the IL-12p40 "soluble receptor" subunit and a novel cytokine-like subunit related to IL-12p35, termed p19. Human and mouse IL-23 exhibit some activities similar to IL-12, but differ in their capacities to stimulate particular populations of memory T cells. Like IL-12, IL-23 binds to the IL-12R subunit IL-12Rbeta1. However, it does not use IL-12Rbeta2. In this study, we identify a novel member of the hemopoietin receptor family as a subunit of the receptor for IL-23, "IL-23R." IL-23R pairs with IL-12Rbeta1 to confer IL-23 responsiveness on cells expressing both subunits. IL-23R associates constitutively with Jak2 and in a ligand-dependent manner with stat3.

IL23R (Interleukin-23 receptor) is a component of [this complex].
  Evidence (PMID 12023369; Homo sapiens): IL-23 is a heterodimeric cytokine composed of the IL-12p40 "soluble receptor" subunit and a novel cytokine-like subunit related to IL-12p35, termed p19. Human and mouse IL-23 exhibit some activities similar to IL-12, but differ in their capacities to stimulate particular populations of memory T cells. Like IL-12, IL-23 binds to the IL-12R subunit IL-12Rbeta1. However, it does not use IL-12Rbeta2. In this study, we identify a novel member of the hemopoietin receptor family as a subunit of the receptor for IL-23, "IL-23R." IL-23R pairs with IL-12Rbeta1 to confer IL-23 responsiveness on cells expressing both subunits. IL-23R associates constitutively with Jak2 and in a ligand-dependent manner with stat3.

Regulated entity: Interleukin-23 receptor-ligand complex
Identifier: SIGNOR-C573
Members: IL12B, IL12RB1, IL23A, IL23R